Pathway figure: Noni on cellular viability and osteogenic differentiation of gingiva-derived stem cells demonstrated by RNA sequencing and quantitative PCR
Paper: Effects of noni on cellular viability and osteogenic differentiation of gingiva-derived stem cells demonstrated by RNA sequencing and quantitative PCR. Young-Min Song, et al. Exp Ther Med. 2022 Jan;23(1):32. PMC8611496, F9
Automatic matches of the figure's words to Homo sapiens gene names (unchecked): THBS1, FMOD, FST, BMP2, BMP4, THSD4, IFNG, TNF, NODAL, NEO1, BAMBI, TGFBR1, RHOA, DAXX, SMAD2, SMAD3, RBX1, CUL1, SKP1, SMAD4, E2F4, PITX2

Caption: Pathway analysis. Signaling pathway associated with the target genes was transforming growth factor-β pathway.
